Pathway figure: GPCR signaling can occur during the endocytic process []
Paper: New paradigms in GPCR drug discovery. Kenneth A. Jacobson. Biochem Pharmacol. ;98(4):541-555. PMC4967540, F9
Text mining of the figure suggests these Homo sapiens genes: GNB1, GNB5, GNB4, GNB3, SAG, GNB2

Caption: GPCR signaling can occur during the endocytic process []. The G protein-dependent pathway is, for example, stimulation of cAMP production, and the arrestin pathway includes stimulation of MAPK. Some internalized GPCR proteins are recycled to the surface to restore signaling.
